Intrinsic and extrinsic apoptotic pathways, the TRADD/NFKB survival pathway, and the growth factor (GF) receptors PI3K/AKT pro-survival signaling axis in CSCs
Resistance to Cell Death and Its Modulation in Cancer Stem Cells. Ahmad R. Safa. Crit Rev Oncog. ;21(3-4):203-219. PMC5356509, FIG. 2

Overview of the intrinsic and extrinsic apoptotic pathways, the TRADD/NF-κB survival pathway, and the growth factor (GF) receptors PI3K/AKT pro-survival signaling axis in CSCs. A logical strategy to target CSCs is to use inhibitors of the antiapoptotic and prosurvival proteins in these interconnected pathways as shown in this figure.

Candidate Homo sapiens genes, from OCR of the figure and alias matching: FADD, TRADD, BAD, BAX, XIAP
